TBCA: pathway-derived functional interactions
Reactome functional interaction network. Organism: Homo sapiens.

TBCA is functionally linked, without direction, to [same complex, shared input] TUBB1, TUBB2A, TUBB2B, TUBB3, TUBB4A, TUBB4B, TUBB6.
TBCA is functionally linked, without direction, to [shared input] TBCD.